PathWhiz transport with no transporter recorded (Bos taurus)

PE(18:2(9Z,12Z)/18:4(6Z,9Z,12Z,15Z)): Endoplasmic Reticulum Membrane <=> Mitochondrial Inner Membrane
PS(18:2(9Z,12Z)/20:0): Endoplasmic Reticulum Membrane => Mitochondrial Inner Membrane
PE(18:2(9Z,12Z)/20:0): Endoplasmic Reticulum Membrane <=> Mitochondrial Inner Membrane
PS(18:2(9Z,12Z)/20:1(11Z)): Endoplasmic Reticulum Membrane => Mitochondrial Inner Membrane
PE(18:2(9Z,12Z)/20:1(11Z)): Endoplasmic Reticulum Membrane <=> Mitochondrial Inner Membrane
PS(18:2(9Z,12Z)/20:2(11Z,14Z)): Endoplasmic Reticulum Membrane => Mitochondrial Inner Membrane
PE(18:2(9Z,12Z)/20:2(11Z,14Z)): Endoplasmic Reticulum Membrane <=> Mitochondrial Inner Membrane
PS(18:2(9Z,12Z)/20:3(5Z,8Z,11Z)): Endoplasmic Reticulum Membrane => Mitochondrial Inner Membrane
PE(18:2(9Z,12Z)/20:3(5Z,8Z,11Z)): Endoplasmic Reticulum Membrane <=> Mitochondrial Inner Membrane
PS(18:2(9Z,12Z)/20:3(8Z,11Z,14Z)): Endoplasmic Reticulum Membrane => Mitochondrial Inner Membrane
PE(18:2(9Z,12Z)/20:3(8Z,11Z,14Z)): Endoplasmic Reticulum Membrane <=> Mitochondrial Inner Membrane
PS(18:2(9Z,12Z)/20:4(5Z,8Z,11Z,14Z)): Endoplasmic Reticulum Membrane => Mitochondrial Inner Membrane
PE(18:2(9Z,12Z)/20:4(5Z,8Z,11Z,14Z)): Endoplasmic Reticulum Membrane <=> Mitochondrial Inner Membrane
PS(18:2(9Z,12Z)/20:4(8Z,11Z,14Z,17Z)): Endoplasmic Reticulum Membrane => Mitochondrial Inner Membrane
PE(18:2(9Z,12Z)/20:4(8Z,11Z,14Z,17Z)): Endoplasmic Reticulum Membrane <=> Mitochondrial Inner Membrane
PS(18:2(9Z,12Z)/20:5(5Z,8Z,11Z,14Z,17Z)): Endoplasmic Reticulum Membrane => Mitochondrial Inner Membrane
PE(18:2(9Z,12Z)/20:5(5Z,8Z,11Z,14Z,17Z)): Endoplasmic Reticulum Membrane <=> Mitochondrial Inner Membrane
PS(18:2(9Z,12Z)/22:0): Endoplasmic Reticulum Membrane => Mitochondrial Inner Membrane
PE(18:2(9Z,12Z)/22:0): Endoplasmic Reticulum Membrane <=> Mitochondrial Inner Membrane
PS(18:2(9Z,12Z)/22:1(13Z)): Endoplasmic Reticulum Membrane => Mitochondrial Inner Membrane
PE(18:2(9Z,12Z)/22:1(13Z)): Endoplasmic Reticulum Membrane <=> Mitochondrial Inner Membrane
PS(18:2(9Z,12Z)/22:2(13Z,16Z)): Endoplasmic Reticulum Membrane => Mitochondrial Inner Membrane
PE(18:2(9Z,12Z)/22:2(13Z,16Z)): Endoplasmic Reticulum Membrane <=> Mitochondrial Inner Membrane
PS(18:2(9Z,12Z)/22:4(7Z,10Z,13Z,16Z)): Endoplasmic Reticulum Membrane => Mitochondrial Inner Membrane
PE(18:2(9Z,12Z)/22:4(7Z,10Z,13Z,16Z)): Endoplasmic Reticulum Membrane <=> Mitochondrial Inner Membrane
PS(18:2(9Z,12Z)/22:5(4Z,7Z,10Z,13Z,16Z)): Endoplasmic Reticulum Membrane => Mitochondrial Inner Membrane
PE(18:2(9Z,12Z)/22:5(4Z,7Z,10Z,13Z,16Z)): Endoplasmic Reticulum Membrane <=> Mitochondrial Inner Membrane
PS(18:2(9Z,12Z)/22:5(7Z,10Z,13Z,16Z,19Z)): Endoplasmic Reticulum Membrane => Mitochondrial Inner Membrane
PE(18:2(9Z,12Z)/22:5(7Z,10Z,13Z,16Z,19Z)): Endoplasmic Reticulum Membrane <=> Mitochondrial Inner Membrane
PS(18:2(9Z,12Z)/22:6(4Z,7Z,10Z,13Z,16Z,19Z)): Endoplasmic Reticulum Membrane => Mitochondrial Inner Membrane
PE(18:2(9Z,12Z)/22:6(4Z,7Z,10Z,13Z,16Z,19Z)): Endoplasmic Reticulum Membrane <=> Mitochondrial Inner Membrane
PS(18:2(9Z,12Z)/24:0): Endoplasmic Reticulum Membrane => Mitochondrial Inner Membrane
PE(18:2(9Z,12Z)/24:0): Endoplasmic Reticulum Membrane <=> Mitochondrial Inner Membrane
PS(18:2(9Z,12Z)/24:1(15Z)): Endoplasmic Reticulum Membrane => Mitochondrial Inner Membrane
PE(18:2(9Z,12Z)/24:1(15Z)): Endoplasmic Reticulum Membrane <=> Mitochondrial Inner Membrane
PS(18:3(6Z,9Z,12Z)/18:3(6Z,9Z,12Z)): Endoplasmic Reticulum Membrane => Mitochondrial Inner Membrane
PE(18:3(6Z,9Z,12Z)/18:3(6Z,9Z,12Z)): Endoplasmic Reticulum Membrane <=> Mitochondrial Inner Membrane
PS(18:3(6Z,9Z,12Z)/18:3(9Z,12Z,15Z)): Endoplasmic Reticulum Membrane => Mitochondrial Inner Membrane
PE(18:3(6Z,9Z,12Z)/18:3(9Z,12Z,15Z)): Endoplasmic Reticulum Membrane <=> Mitochondrial Inner Membrane
PS(18:3(6Z,9Z,12Z)/18:4(6Z,9Z,12Z,15Z)): Endoplasmic Reticulum Membrane => Mitochondrial Inner Membrane
PE(18:3(6Z,9Z,12Z)/18:4(6Z,9Z,12Z,15Z)): Endoplasmic Reticulum Membrane <=> Mitochondrial Inner Membrane
PS(18:3(6Z,9Z,12Z)/20:0): Endoplasmic Reticulum Membrane => Mitochondrial Inner Membrane
PE(18:3(6Z,9Z,12Z)/20:0): Endoplasmic Reticulum Membrane <=> Mitochondrial Inner Membrane
PS(18:3(6Z,9Z,12Z)/20:1(11Z)): Endoplasmic Reticulum Membrane => Mitochondrial Inner Membrane
PE(18:3(6Z,9Z,12Z)/20:1(11Z)): Endoplasmic Reticulum Membrane <=> Mitochondrial Inner Membrane
PS(18:3(6Z,9Z,12Z)/20:2(11Z,14Z)): Endoplasmic Reticulum Membrane => Mitochondrial Inner Membrane
PE(18:3(6Z,9Z,12Z)/20:2(11Z,14Z)): Endoplasmic Reticulum Membrane <=> Mitochondrial Inner Membrane
PS(18:3(6Z,9Z,12Z)/20:3(5Z,8Z,11Z)): Endoplasmic Reticulum Membrane => Mitochondrial Inner Membrane
PE(18:3(6Z,9Z,12Z)/20:3(5Z,8Z,11Z)): Endoplasmic Reticulum Membrane <=> Mitochondrial Inner Membrane
PS(18:3(6Z,9Z,12Z)/20:3(8Z,11Z,14Z)): Endoplasmic Reticulum Membrane => Mitochondrial Inner Membrane
PE(18:3(6Z,9Z,12Z)/20:3(8Z,11Z,14Z)): Endoplasmic Reticulum Membrane <=> Mitochondrial Inner Membrane
PS(18:3(6Z,9Z,12Z)/20:4(5Z,8Z,11Z,14Z)): Endoplasmic Reticulum Membrane => Mitochondrial Inner Membrane
PE(18:3(6Z,9Z,12Z)/20:4(5Z,8Z,11Z,14Z)): Endoplasmic Reticulum Membrane <=> Mitochondrial Inner Membrane
PS(18:3(6Z,9Z,12Z)/20:4(8Z,11Z,14Z,17Z)): Endoplasmic Reticulum Membrane => Mitochondrial Inner Membrane
PE(18:3(6Z,9Z,12Z)/20:4(8Z,11Z,14Z,17Z)): Endoplasmic Reticulum Membrane <=> Mitochondrial Inner Membrane
PS(18:3(6Z,9Z,12Z)/20:5(5Z,8Z,11Z,14Z,17Z)): Endoplasmic Reticulum Membrane => Mitochondrial Inner Membrane; 1,2-Diacyl-sn-glycerol 3-phosphate: Mitochondrial Outer Membrane => Mitochondrial Inner Membrane (Diffusion)
PE(18:3(6Z,9Z,12Z)/20:5(5Z,8Z,11Z,14Z,17Z)): Endoplasmic Reticulum Membrane <=> Mitochondrial Inner Membrane
PS(18:3(6Z,9Z,12Z)/22:0): Endoplasmic Reticulum Membrane => Mitochondrial Inner Membrane
PE(18:3(6Z,9Z,12Z)/22:0): Endoplasmic Reticulum Membrane <=> Mitochondrial Inner Membrane
PS(18:3(6Z,9Z,12Z)/22:1(13Z)): Endoplasmic Reticulum Membrane => Mitochondrial Inner Membrane
PE(18:3(6Z,9Z,12Z)/22:1(13Z)): Endoplasmic Reticulum Membrane <=> Mitochondrial Inner Membrane
PS(18:3(6Z,9Z,12Z)/22:2(13Z,16Z)): Endoplasmic Reticulum Membrane => Mitochondrial Inner Membrane
PE(18:3(6Z,9Z,12Z)/22:2(13Z,16Z)): Endoplasmic Reticulum Membrane <=> Mitochondrial Inner Membrane
PS(18:3(6Z,9Z,12Z)/22:4(7Z,10Z,13Z,16Z)): Endoplasmic Reticulum Membrane => Mitochondrial Inner Membrane
PE(18:3(6Z,9Z,12Z)/22:4(7Z,10Z,13Z,16Z)): Endoplasmic Reticulum Membrane <=> Mitochondrial Inner Membrane
PS(18:3(6Z,9Z,12Z)/22:5(4Z,7Z,10Z,13Z,16Z)): Endoplasmic Reticulum Membrane => Mitochondrial Inner Membrane
PE(18:3(6Z,9Z,12Z)/22:5(4Z,7Z,10Z,13Z,16Z)): Endoplasmic Reticulum Membrane <=> Mitochondrial Inner Membrane
PS(18:3(6Z,9Z,12Z)/22:5(7Z,10Z,13Z,16Z,19Z)): Endoplasmic Reticulum Membrane => Mitochondrial Inner Membrane
PE(18:3(6Z,9Z,12Z)/22:5(7Z,10Z,13Z,16Z,19Z)): Endoplasmic Reticulum Membrane <=> Mitochondrial Inner Membrane
PS(18:3(6Z,9Z,12Z)/22:6(4Z,7Z,10Z,13Z,16Z,19Z)): Endoplasmic Reticulum Membrane => Mitochondrial Inner Membrane
PE(18:3(6Z,9Z,12Z)/22:6(4Z,7Z,10Z,13Z,16Z,19Z)): Endoplasmic Reticulum Membrane <=> Mitochondrial Inner Membrane
PS(18:3(6Z,9Z,12Z)/24:0): Endoplasmic Reticulum Membrane => Mitochondrial Inner Membrane
PE(18:3(6Z,9Z,12Z)/24:0): Endoplasmic Reticulum Membrane <=> Mitochondrial Inner Membrane
PS(18:3(6Z,9Z,12Z)/24:1(15Z)): Endoplasmic Reticulum Membrane => Mitochondrial Inner Membrane
PE(18:3(6Z,9Z,12Z)/24:1(15Z)): Endoplasmic Reticulum Membrane <=> Mitochondrial Inner Membrane
PS(18:3(9Z,12Z,15Z)/18:3(9Z,12Z,15Z)): Endoplasmic Reticulum Membrane => Mitochondrial Inner Membrane
PE(18:3(9Z,12Z,15Z)/18:3(9Z,12Z,15Z)): Endoplasmic Reticulum Membrane <=> Mitochondrial Inner Membrane
PS(18:3(9Z,12Z,15Z)/18:4(6Z,9Z,12Z,15Z)): Endoplasmic Reticulum Membrane => Mitochondrial Inner Membrane
PE(18:3(9Z,12Z,15Z)/18:4(6Z,9Z,12Z,15Z)): Endoplasmic Reticulum Membrane <=> Mitochondrial Inner Membrane
PS(18:3(9Z,12Z,15Z)/20:0): Endoplasmic Reticulum Membrane => Mitochondrial Inner Membrane
PE(18:3(9Z,12Z,15Z)/20:0): Endoplasmic Reticulum Membrane <=> Mitochondrial Inner Membrane
PS(18:3(9Z,12Z,15Z)/20:1(11Z)): Endoplasmic Reticulum Membrane => Mitochondrial Inner Membrane
PE(18:3(9Z,12Z,15Z)/20:1(11Z)): Endoplasmic Reticulum Membrane <=> Mitochondrial Inner Membrane
PS(18:3(9Z,12Z,15Z)/20:2(11Z,14Z)): Endoplasmic Reticulum Membrane => Mitochondrial Inner Membrane
PE(18:3(9Z,12Z,15Z)/20:2(11Z,14Z)): Endoplasmic Reticulum Membrane <=> Mitochondrial Inner Membrane
PS(18:3(9Z,12Z,15Z)/20:3(5Z,8Z,11Z)): Endoplasmic Reticulum Membrane => Mitochondrial Inner Membrane
PE(18:3(9Z,12Z,15Z)/20:3(5Z,8Z,11Z)): Endoplasmic Reticulum Membrane <=> Mitochondrial Inner Membrane
PS(18:3(9Z,12Z,15Z)/20:3(8Z,11Z,14Z)): Endoplasmic Reticulum Membrane => Mitochondrial Inner Membrane